tet2 (ZFIN:ZDB-GENE-090312-98)
Organism: Danio rerio
Type: Gene Ontology causal activity model

Annotated activities:
- tet2 has broad specificity oxidative DNA demethylase activity [PMID 24396069]
- tet2 acts causally upstream of or within endothelial to hematopoietic transition [PMID 26257178]
- tet2 acts causally upstream of or within primitive erythrocyte differentiation [PMID 24396069]
- tet2 acts causally upstream of or within erythrocyte differentiation [PMID 24396069]
- tet2 acts causally upstream of or within hemopoiesis [PMID 26257178]